Organism: Escherichia coli (strain UTI89 / UPEC)

Member: 4-hydroxybenzoate octaprenyltransferase, gene ubiA (UTI89_C4610), UniProt Q1R3P6, EC 2.5.1.39
  all-trans-octaprenyl diphosphate + 4-hydroxybenzoate = 4-hydroxy-3-(all-trans-octaprenyl)benzoate + diphosphate [RHEA:27782]
  Cofactors: Mg(2+)
  Location: Cell inner membrane; Multi-pass membrane protein
  Evidence for the pathway: by sequence model
Member: Chorismate pyruvate-lyase, gene ubiC (UTI89_C4609), UniProt Q1R3P7, EC 4.1.3.40
  chorismate = 4-hydroxybenzoate + pyruvate [RHEA:16505]
  Location: Cytoplasm
  Function: Removes the pyruvyl group from chorismate, with concomitant aromatization of the ring, to provide 4-hydroxybenzoate (4HB) for the ubiquinone pathway.
  Evidence for the pathway: by sequence model
Member: 3-octaprenyl-4-hydroxybenzoate carboxy-lyase, gene ubiD (UTI89_C4428), UniProt Q1R469, EC 4.1.1.98
  a 4-hydroxy-3-(all-trans-polyprenyl)benzoate + H(+) = a 2-(all-trans-polyprenyl)phenol + CO2 [RHEA:41680]
  Cofactors: prenylated FMN, Mn(2+)
  Location: Cell membrane; Peripheral membrane protein
  Function: Catalyzes the decarboxylation of 3-octaprenyl-4-hydroxy benzoate to 2-octaprenylphenol, an intermediate step in ubiquinone biosynthesis.
  Evidence for the pathway: by sequence model
Member: Ubiquinone/menaquinone biosynthesis C-methyltransferase UbiE, gene ubiE (UTI89_C4420), UniProt Q1R477, EC 2.1.1.163, 2.1.1.201
  a 2-demethylmenaquinol + S-adenosyl-L-methionine = a menaquinol + S-adenosyl-L-homocysteine + H(+) [RHEA:42640]
  a 2-methoxy-6-(all-trans-polyprenyl)benzene-1,4-diol + S-adenosyl-L-methionine = a 5-methoxy-2-methyl-3-(all-trans-polyprenyl)benzene-1,4-diol + S-adenosyl-L-homocysteine + H(+) [RHEA:28286]
  Function: Methyltransferase required for the conversion of demethylmenaquinol (DMKH2) to menaquinol (MKH2) and the conversion of 2-polyprenyl-6-methoxy-1,4-benzoquinol (DDMQH2) to 2-polyprenyl-3-methyl-6-methoxy-1,4-benzoquinol (DMQH2).
  Evidence for the pathway: by sequence model
Member: Ubiquinone biosynthesis O-methyltransferase, gene ubiG (UTI89_C2513), UniProt Q1R9I4, EC 2.1.1.222, 2.1.1.64
  a 3-demethylubiquinol + S-adenosyl-L-methionine = a ubiquinol + S-adenosyl-L-homocysteine + H(+) [RHEA:44380]
  a 3-(all-trans-polyprenyl)benzene-1,2-diol + S-adenosyl-L-methionine = a 2-methoxy-6-(all-trans-polyprenyl)phenol + S-adenosyl-L-homocysteine + H(+) [RHEA:31411]
  Function: O-methyltransferase that catalyzes the 2 O-methylation steps in the ubiquinone biosynthetic pathway.
  Evidence for the pathway: by sequence model
Regulator: Probable protein kinase UbiB, gene ubiB (UTI89_C4422), UniProt Q1R475, EC 2.7.-.-
  Location: Cell inner membrane; Multi-pass membrane protein
  Function: Is probably a protein kinase regulator of UbiI activity which is involved in aerobic coenzyme Q (ubiquinone) biosynthesis.

Pathway: ubiquinone biosynthesis (cofactor biosynthesis) in Escherichia coli (strain UTI89 / UPEC).
